One subsystem of OptFlux repository model iVW583, a genome-scale metabolic model of an organism that the file does not name: 14 reactions and 6 genes.

1. inositol-phosphate phosphatase, EC 3.1.3.25
   MI1P -> MI + PI  (cytoplasm)
   Genes: Contig1610.orf2

2. inositol-phosphate phosphatase, EC 3.1.3.25
   MI4P -> MI + PI  (cytoplasm)
   Genes: Contig1610.orf2

3. inositol-phosphate phosphatase, EC 3.1.3.25
   MI1P -> MI + PI  (cytoplasm)
   Genes: Contig1742.orf6

4. inositol-phosphate phosphatase, EC 3.1.3.25
   MI4P -> MI + PI  (cytoplasm)
   Genes: Contig1742.orf6

5. inositol-phosphate phosphatase, EC 3.1.3.25
   MI1P -> MI + PI  (cytoplasm)
   Genes: Contig1753.orf6

6. inositol-phosphate phosphatase, EC 3.1.3.25
   MI4P -> MI + PI  (cytoplasm)
   Genes: Contig1753.orf6

7. inositol-phosphate phosphatase, EC 3.1.3.25
   MI1P -> MI + PI  (cytoplasm)
   Genes: Contig2134.orf1

8. inositol-phosphate phosphatase, EC 3.1.3.25
   MI4P -> MI + PI  (cytoplasm)
   Genes: Contig2134.orf1

9. inositol-3-phosphate synthase, EC 5.5.1.4
   G6P -> MI3P  (cytoplasm)
   Genes: Contig1954.orf6

10. inositol-phosphate phosphatase, EC 3.1.3.25
   MI3P -> MI + PI  (cytoplasm)
   Genes: Contig1610.orf2

11. inositol-phosphate phosphatase, EC 3.1.3.25
   MI3P -> MI + PI  (cytoplasm)
   Genes: Contig1742.orf6

12. inositol-phosphate phosphatase, EC 3.1.3.25
   MI3P -> MI + PI  (cytoplasm)
   Genes: Contig1753.orf6

13. inositol-phosphate phosphatase, EC 3.1.3.25
   MI3P -> MI + PI  (cytoplasm)
   Genes: Contig2134.orf1

14. inositol-3-phosphate synthase, EC 5.5.1.4
   G6P -> MI3P  (cytoplasm)
   Genes: Contig125.orf1

Subsystem: Inositol phosphate metabolism